Caption: The biosynthetic pathway for PAT is incomplete. The acyltransferase PapA3 converts trehalose into T2P and then to DAT using mycolipenic chains produced by Pks3/4. Chp2 and MmpL10 may be involved in the subsequent conversion of DAT into PAT.
Paper: The rv1184c Locus Encodes Chp2, an Acyltransferase in Mycobacterium tuberculosis Polyacyltrehalose Lipid Biosynthesis. Megan H. Touchette, et al. J Bacteriol. 2015 Jan;197(1):201-210. PMC4288680, F1
Pathway figure: The biosynthetic pathway for PAT is incomplete
